Curated chemical-gene interactions, Comparative Toxicogenomics Database
Organism: Homo sapiens

Interactions in context:
- the compound inhibits the reaction [1,3-dipropyl-8-cyclopentylxanthine binds to ADORA2A protein] (PMID 21210664)

Compound: 2-(2-furanyl)-7-(2-(4-(4-(2-methoxyethoxy)phenyl)-1-piperazinyl)ethyl)-7H-pyrazolo(4,3-e)(1,2,4)triazolo(1,5-c)pyrimidine-5-amine (MeSH C539997)
